PARD3
Organism: Homo sapiens
Protein name: Partitioning defective 3 homolog

Receptors in cell-cell communication lists:
1. F11R (Junctional adhesion molecule A): listed by Cellinker (via LIANA)
2. F2R (Proteinase-activated receptor 1): listed by Cellinker (via LIANA)
3. JAM2 (Junctional adhesion molecule B): listed by Cellinker (via LIANA)
4. JAM3 (Junctional adhesion molecule C): listed by Cellinker (via LIANA)